To UPR… and beyond!
To UPR… and beyond!. Todd Lamitina, et al. Virulence. 2012 May 1;3(3):238-240. PMC3442834, F1

Figure 1. HSP-3 contains a C-terminal KDEL motif and an N-terminal signal sequence and is therefore predicted to be a resident ER protein. We diagram an alternative model to that suggested by Couillault et al. Given the chaperone activity and predicted ER localization of HSP-3, we suggest that HSP-3 does not play a direct role in signaling with NIPI-3 and TPA-1, which are likely cytoplasmic signaling proteins. Rather, HSP-3 may be required for the processing of an additional signaling molecule within the ER that matures through the secretory pathway and acts as an intermediate in signaling between NIPI-3 and TPA-1. Given that hsp-3 mutants have a Nipi phenotype, a prediction of this model is that mutations in the unidentified substrate may also produce a Nipi phenotype. We suggest that this unidentified molecule is a transmembrane protein, although it is also possible that it could encode a secreted membrane anchored protein. Loss of function mutations in this hypothetical hsp-3 client would act genetically upstream of tpa-1 but downstream of nipi-3, just as the authors described for hsp-3.
